Organism: Helianthus annuus (Common sunflower)

Member: sn-2 acyl-lipid omega-3 desaturase (ferredoxin), chloroplastic, gene FAD7, UniProt Q56VS4, EC 1.14.19.35
  a (7Z,10Z)-hexadecadienoyl-containing glycerolipid + 2 reduced [2Fe-2S]-[ferredoxin] + O2 + 2 H(+) = a (7Z,10Z,13Z)-hexadecatrienoyl-containing glycerolipid + 2 oxidized [2Fe-2S]-[ferredoxin] + 2 H2O [RHEA:46412]
  a (9Z,12Z)-octadecadienoyl-containing glycerolipid + 2 reduced [2Fe-2S]-[ferredoxin] + O2 + 2 H(+) = (9Z,12Z,15Z)-octadecatrienoyl-containing glycerolipid + 2 oxidized [2Fe-2S]-[ferredoxin] + 2 H2O [RHEA:46408] PMID:17064923
  Location: Plastid, chloroplast membrane; Multi-pass membrane protein
  Function: Chloroplast omega-3 fatty acid desaturase introduces the third double bond in the biosynthesis of 18:3, and probably also 16:3 fatty acids, important constituents of plant membranes. It is thought to use ferredoxin as an electron donor and to act on fatty acids esterified to galactolipids, sulfolipids and phosphatidylglycerol.
  Evidence for the pathway: experimental (PMID:17064923)

Pathway: polyunsaturated fatty acid biosynthesis (lipid metabolism) in Helianthus annuus (Common sunflower).
